# CDK19
Type: protein
Organism: Homo sapiens
Identifier: Q9BWU1
Protein name: Cyclin-dependent kinase 19

Targets:
CDK19 is a component of CyclinC/CDK19 (complex). PMID 25344755
CDK19 destabilizes NOTCH1 by phosphorylation at Ser2516, Ser2513, Thr2511. PMID 25344755
CDK19 acts, with unknown effect, on PAK1 by phosphorylation at Ser174. PMID 19520772